L-homocysteine biosynthesis in Sus scrofa (Pig)

Class: Amino-acid biosynthesis

Sub-pathway: L-homocysteine from S-adenosyl-L-homocysteine
Step 1 of 1: Adenosylhomocysteinase, gene AHCY, UniProt Q710C4, EC 3.13.2.1
  S-adenosyl-L-homocysteine + H2O => L-homocysteine + adenosine [RHEA:21708]
  Cofactors: NAD(+)
  Location: Cytoplasm. Melanosome. Nucleus. Endoplasmic reticulum
  Function: Catalyzes the hydrolysis of S-adenosyl-L-homocysteine to form adenosine and homocysteine (By similarity). Binds copper ions (By similarity).
